Increased SARS-CoV-2 production leads to Diminished protective oxidative stress response
Key event relationship 2358, AOP-Wiki
Upstream event: Increased SARS-CoV-2 production
Downstream event: Diminished protective oxidative stress response

Taxa (evidence): human (moderate)
Life stages: All life stages (moderate)
Sex: Unspecific (moderate)

Part of:
- Binding to ACE2 leading to thrombosis and disseminated intravascular coagulation (AOP 379)
- SARS-CoV-2 infection leading to hyperinflammation (AOP 406)

Description:
ROS is generated upon the infection of severe acute respiratory syndrome coronavirus 2 (SARS-CoV-2) in coronavirus disease 2019 (COVID-19), and induces oxidative stress (Janardhan VV and Kalousek V, 2020). SARS-CoV-2 infection induces cytokine storm (Frisoni P et al., 2021, Kaidashev I et al., 2021). Cytokine storm includes ROS-induced oxidative stress and immune cell dysregulation. Glutathione S-transferase genes, which have functions in the elimination of ROS, involves the morbidity and mortality from COVID-19 (Kaidashev I et al., 2021). The heme oxygenase-1 (HO-1) induction may be involved in the inflammation-induced coagulation in COVID-19 (Kaidashev I et al., 2021). ROS quenching by vitamin C, E, beta-carotene and polyphenols has been suggested in COVID-19 in the point of view of the nutrient, since oxidative stress causes inflammation (Iddir M et al., 2020). Potential roles of omega-3 fatty acids accompanied by antioxidants have been suggested in the cytokine storm due to SARS-CoV-2 infection (Rogero MM, 2020).

Evidence collection:
References were selected based on the knowledge. The evidence was collected with literature search with key words including "reactive oxygen species" and "SARS-CoV-2" and NRF2. Some of the content of the literature has been summarized in Editorial (Tanabe S, 2021).

Biological plausibility:
Increased coronavirus production increase in angiotensin II (Ang II). Ang II increases ROS production via NADPH oxidase activation (Nishida et al., 2005). Coronavirus pathogenesis pathway is involved in molecules in production of reactive oxygen species (ROS), oxidative stress responses (Tanabe, 2021). The fixation of SARS-CoV-2 in angiotensin-converting enzyme 2 (ACE2) receptor results in reduction of AC2 activity, leading to dysfunction of the renin-angiotensin system (RAS) and excessive production of pro-inflammatory and pro-oxidant agents (Ramdani and Bachari, 2022).

Empirical evidence:
Nrf2 activator, dimethyl fumarate(DMF), which was recently approved for the treatment of multiple sclerosis, and is a potent anti-oxidant and anti-inflammatory agent inhibiting the NF-kappaB pathway through binding and activation of the IKKbeta at Cys-179, inhibited SARS-CoV-2 entry (Hassan et al., 2020). As SARS-CoV-2 is attached to ACE2, ACE2 is not available within the renin-angiotensin system to convert Ang II to angiotensin-(1,7) resulting in Ang II to accumulate. Ang II stimulates membrane-bound NADPH oxidase, which in turn generate ROS and oxidative stress (Janardhan et al., 2020). Resveratrol, a natural compound possessing anti-oxidant properties by trapping ROS, has a potential to inhibit SARS-CoV-2 infection (Ramdani and Bachari, 2020, van Brummelen and van Brummelen, 2022).

Uncertainties and inconsistencies:
The transient up-regulation of ROS may serve as an inhibitory factor of pathogen (Zhu et al., 2021).

Known modulating factors:
Modulating Factor (MF) | MF Specification | Effect(s) on the KER | Reference(s)
Selenium | Nutrient | Lower level of selenium and higher levels of reactive oxygen species are observed in COVID-19 patients. | Šķesters et al. 2023
Vitamin D | Nutrient | Vitamin D supplementation reduce the number of virus particles that could attach to ACE2 and enter the cell. | Iddir M et al. 2020

Quantitative understanding:
Quercetin inhibits one of the main proteases highly conserved among coronaviruses, SARS-CoV-2 3CLpro (Ki = ~7 uM) (Abian, Ortega-Alarcon et al. 2020).

Response-response relationship:
Angiotensin II dose-dependently increases ROS (Nishida, Tanabe et al. 2005).

Time scale:
Catalytic activity of SARS-CoV-2 3CLpro or inhibitory effect of the SARS-CoV-2 3CLpro can be measured in 10-100 sec or 10-40 min in vitro (Abian, Ortega-Alarcon et al. 2020).

Taxonomic applicability:
The KER applies to species including Homo sapiens which have ACE2 receptors to bind to SARS-CoV-2 and protective responsive system to ROS, as ROS scavenging system.
The KER has relatively broad applicability among Homo sapiens.

References:
Abian, O., D. Ortega-Alarcon, A. Jimenez-Alesanco, L. Ceballos-Laita, S. Vega, H. T. Reyburn, B. Rizzuti and A. Velazquez-Campoy (2020). "Structural stability of SARS-CoV-2 3CLpro and identification of quercetin as an inhibitor by experimental screening." International Journal of Biological Macromolecules 164: 1693-1703.
Frisoni P, Neri M, D’Errico S, Alfieri L, Bonuccelli D, et al. (2021) Cytokine storm and histopathological findings in 60 cases of COVID-19-related death: from viral load research to immunohistochemical quantification of major players IL-1β, IL-6, IL-15 and TNF-α. Forensic Sci Med Pathol. 31:1-15.
Hassan, S. M., M. J. Jawad, S. W. Ahjel, R. B. Singh, J. Singh, S. M. Awad and N. R. Hadi (2020). "The Nrf2 Activator (DMF) and Covid-19: Is there a Possible Role?" Med Arch 74(2): 134-138.
Iddir M, Brito A, Dingeo G, Fernandez Del Campo SS, Samouda H, et al. (2020) Strengthening the Immune System and Reducing Inflammation and Oxidative Stress through Diet and Nutrition: Considerations during the COVID-19 Crisis. Nutrients. 12(6):1562.
Janardhan, V., V. Janardhan and V. Kalousek (2020). "COVID-19 as a Blood Clotting Disorder Masquerading as a Respiratory Illness: A Cerebrovascular Perspective and Therapeutic Implications for Stroke Thrombectomy." Journal of Neuroimaging 30(5): 555-561.
Kaidashev I, Shlykova O, Izmailova O, Torubara O, Yushchenko Ya, et al. (2021) Host gene variability and SARS-CoV-2 infection: A review article. Heliyon. 7(8): e07863.
Nishida, M., S. Tanabe, Y. Maruyama, S. Mangmool, K. Urayama, Y. Nagamatsu, S. Takagahara, J. H. Turner, T. Kozasa, H. Kobayashi, Y. Sato, T. Kawanishi, R. Inoue, T. Nagao and H. Kurose (2005). "G alpha 12/13- and reactive oxygen species-dependent activation of c-Jun NH2-terminal kinase and p38 mitogen-activated protein kinase by angiotensin receptor stimulation in rat neonatal cardiomyocytes." J Biol Chem 280(18): 18434-18441.
Ramdani, L.H., K. Bachari. (2020). "Potential therapeutic effects of Resveratrol against SARS-CoV-2 " Acta virologica 64.
Rogero MM. (2020) Potential benefits and risks of omega-3 fatty acids supplementation to patients with COVID-19. Free Radic Biol Med. 156:190-99.
Šķesters A, Lece A, Kustovs D, Zolovs M. Selenium Status and Oxidative Stress in SARS-CoV-2 Patients. Medicina (Kaunas). 2023 Mar 8;59(3):527. doi: 10.3390/medicina59030527.
Tanabe S. (2021) Involvement of Reactive Oxygen Species (ROS) and Coagulation in Coronaviral Infection. Adv Clin Med Res. 2(2):21.
van Brummelen, R. and A. C. van Brummelen (2022). "The potential role of resveratrol as supportive antiviral in treating conditions such as COVID-19 – A formulator’s perspective." Biomedicine & Pharmacotherapy 148: 112767.
Zhu, Z., Z. Zheng and J. Liu (2021). "Comparison of COVID-19 and Lung Cancer via Reactive Oxygen Species Signaling." Front Oncol 11: 708263.